Organism: Homo sapiens
Source: UniProt family, family

Members (31):
1. SNX1, SNX10, SNX11, SNX12, SNX13, SNX14, SNX15, SNX16, SNX17, SNX18, SNX19, SNX2, SNX20, SNX21, SNX22, SNX24, SNX25, SNX27, SNX29, SNX29P2, SNX3, SNX30, SNX31, SNX32, SNX33, SNX4, SNX5, SNX6, SNX7, SNX8, SNX9

Category: Sorting nexin